C1b-C8x:*-*:C5a+N1a-C8y+N4x; C5a-C8y:O5a+*-*+C8y:C1b+C1b-C1b+C8x; N1a-N4x:*-C8y:C1b-C8x
KEGG reaction class RC00918 (atom-type changes at the reaction centre, the different atoms and the matched atoms)

Substrate-product pairs:
5-Aminolevulinate / Porphobilinogen

Reactions:
2 5-Aminolevulinate <=> Porphobilinogen + 2 H2O (R00036)

Pathways:
Porphyrin metabolism (rn00860)
Metabolic pathways (rn01100)
Biosynthesis of secondary metabolites (rn01110)
Microbial metabolism in diverse environments (rn01120)
Biosynthesis of cofactors (rn01240)

Orthologs:
porphobilinogen synthase [EC:4.2.1.24] (K01698)
